MNXR196388: RXN-2762.c

Reaction: S-adenosyl-L-homocysteine (MNXM1102167) + H(+) (MNXM1) + plastoquinol-9 (MNXM6387) = S-adenosyl-L-methionine (MNXM1363767) + 2-methyl-6-(all-trans-nonaprenyl)benzene-1,4-diol (MNXM1370220)
Mass and charge balanced.
Compounds:
- S-adenosyl-L-homocysteine (MNXM1102167; chebi:57856), C14H20N6O5S, charge 0, SMILES NC1=NC=NC2=C1N=CN2[C@@H]1O[C@H](CSCC[C@H]([NH3+])C(=O)[O-])[C@@H](O)[C@H]1O
- H(+) (MNXM1; mnx:PROTON), H, charge 1, SMILES [H+]
- plastoquinol-9 (MNXM6387; chebi:28026), C53H82O2, charge 0, SMILES CC(C)=CCC/C(C)=C/CC/C(C)=C/CC/C(C)=C/CC/C(C)=C/CC/C(C)=C/CC/C(C)=C/CC/C(C)=C/CC/C(C)=C/CC1=C(O)C(C)=C(C)C(O)=C1
- S-adenosyl-L-methionine (MNXM1363767; chebi:59789), C15H23N6O5S, charge 1, SMILES C[S+](CC[C@H]([NH3+])C(=O)[O-])C[C@H]1O[C@@H](N2C=NC3=C2N=CN=C3N)[C@H](O)[C@@H]1O
- 2-methyl-6-(all-trans-nonaprenyl)benzene-1,4-diol (MNXM1370220; chebi:75402), C52H80O2, charge 0, SMILES CC(C)=CCC/C(C)=C/CC/C(C)=C/CC/C(C)=C/CC/C(C)=C/CC/C(C)=C/CC/C(C)=C/CC/C(C)=C/CC/C(C)=C/CC1=CC(O)=CC(C)=C1O
EC numbers: 2.1.1.-; 2.1.1.295 (2-methyl-6-phytyl-1,4-hydroquinone methyltransferase)

The same reaction in each source database:
- MetaCyc RXN-2762: S-adenosyl-L-methionine + 2-methyl-6-all-trans-nonaprenyl-1,4-benzoquinol => plastoquinol-9 + S-adenosyl-L-homocysteine + H+
- Rhea 37999: 2-methyl-6-(all-trans-nonaprenyl)benzene-1,4-diol + S-adenosyl-L-methionine = plastoquinol-9 + S-adenosyl-L-homocysteine + H(+)
- ModelSEED rxn23805 (RXN-2762.c; S-adenosyl-L-methionine:2-methyl-6-solanyl-1,4-benzoquinol C3-methyltransferase): S-Adenosyl-L-methionine + 2-Methyl-6-solanyl-1,4-benzoquinol = S-Adenosyl-homocysteine + H+ + Plastoquinol-9
- ModelSEED rxn23806 (RXN-2762.d; S-adenosyl-L-methionine:2-methyl-6-solanyl-1,4-benzoquinol C3-methyltransferase): S-Adenosyl-L-methionine + 2-Methyl-6-solanyl-1,4-benzoquinol = S-Adenosyl-homocysteine + H+ + Plastoquinol-9
